cylindrospermopsin biosynthesis

Organisms with evidence: Rattus norvegicus, Homo sapiens, Cylindrospermopsis raciborskii AWT205, Streptomyces sp. K01-0509, Oscillatoria sp. PCC 7926
Source: MetaCyc
The source copy stores no step order; order and directions below are inferred from shared metabolites.

Reaction steps:
1. L-arginine + glycine => L-ornithine + guanidinoacetate (EC 2.1.4.1; GLYCINE-AMIDINOTRANSFERASE-RXN)
   enzyme: L-arginine:glycine amidinotransferase [Rattus norvegicus], encoded by Gatm (P50442); inhibited by L-ornithine (competitive)
   enzyme: glycine amidinotransferase [Homo sapiens], encoded by GATM (P50440); located in cytosol, mitochondrion
   enzyme: glycine amidinotransferase [Cylindrospermopsis raciborskii AWT205], encoded by cyrA (B0LI36); inhibited by L-ornithine (competitive)
   enzyme: glycine amidinotransferase [Streptomyces sp. K01-0509], encoded by gdnJ (K4JFB7)
2. guanidinoacetate + an [acp] domain within a polyketide synthase + ATP => guanidinoacetyl-[polyketide synthase] + AMP + diphosphate (EC 6.2.1.-; RXN-20452)
   enzyme: guanidinoacetate:[acp] ligase [Cylindrospermopsis raciborskii AWT205], encoded by cyrB (B0LI37)
   follows step 5
3. S-adenosyl-L-methionine + guanidinoacetyl-[polyketide synthase] + malonyl-CoA + NADPH + H+ => (2E)-4-guanidino-2-methyl-but-2-enoyl-[CyrB PKS] + CO2 + S-adenosyl-L-homocysteine + coenzyme A + H2O + NADP+ (EC 2.3.1.-; RXN-20451)
   enzyme: (2E)-4-guanidino-2-methyl-but-2-enoate synthase [Cylindrospermopsis raciborskii AWT205], encoded by cyrB (B0LI37)
4. (2E)-4-guanidino-2-methyl-but-2-enoyl-[CyrB PKS] + 4 malonyl-CoA + 3 NADPH + 7 H+ => (4E,6E,9S,10E)-12-guanidino-9-hydroxy-10-methyl-3-oxododeca-4,6,10-trienoyl-[CyrF PKS] + 4 CO2 + 4 coenzyme A + 2 H2O + 3 NADP+ (EC 2.3.1.-; RXN-20453)
   enzyme: (4E,6E,9S,10E)-12-guanidino-9-hydroxy-10-methyl-3-oxododeca-4,6,10-trienoate synthase [Cylindrospermopsis raciborskii AWT205], encoded by cyrC (B0LI39) + cyrD (B0LI28) + cyrE (B0LI38) + cyrF (B0LI29)
5. L-arginine + (4E,6E,9S,10E)-12-guanidino-9-hydroxy-10-methyl-3-oxododeca-4,6,10-trienoyl-[CyrF PKS] => L-ornithine + desulfo-7-deoxycylindrospermopsin + an [acp] domain within a polyketide synthase (EC 2.1.4.-; RXN-20450)
   enzyme: desulfo-7-deoxy-cylindrospermopsin [Cylindrospermopsis raciborskii AWT205], encoded by cyrH (B0LI34) + cyrG (B0LI30)
6. 3'-phosphoadenylyl-sulfate + desulfo-7-deoxycylindrospermopsin => adenosine 3',5'-bisphosphate + 7-deoxycylindrospermopsin + H+ (EC 2.8.2.-; RXN-20449)
   enzyme: desulfo-7-deoxycylindrospermopsin sulfotransferase [Cylindrospermopsis raciborskii AWT205], encoded by cyrJ (B0LI35)
7. 7-deoxycylindrospermopsin + oxygen + 2-oxoglutarate => cylindrospermopsin + succinate + CO2 (EC 1.14.11.70; RXN-20448)
   enzyme: 7-deoxycylindrospermopsin 7-hydroxylase [Oscillatoria sp. PCC 7926], encoded by cyrI (E9NPJ4); cofactors: Fe2+
8. 7-deoxycylindrospermopsin + oxygen + 2-oxoglutarate => 7-epi-cylindrospermopsin + succinate + CO2 (EC 1.14.11.70; RXN-20454)
   enzyme: 7-deoxycylindrospermopsin 7-epi-hydroxylase [Oscillatoria sp. PCC 7926], encoded by cyrI (E9NPJ4); cofactors: Fe2+
   follows step 6

Genes (13): Gatm, GATM, cyrA, gdnJ, cyrB, cyrC, cyrD, cyrE, cyrF, cyrH, cyrG, cyrJ, cyrI

Identifier: PWY-8045
Pathway class: Sulfur-Containing Secondary Compound Biosynthesis; Toxin Biosynthesis
Expected taxonomic range: Cyanobacteriota
